Action of repurposed drugs targeting the Wnt, nuclear factor kappa B, and Hippo signaling pathways
Targetable pathways for drug repurposing in gastric cancer. Alba Valero-Almingol, et al. World J Gastroenterol. 2025 Oct 21;31(39). PMC12576563, F4

Mechanisms of action of repurposed drugs targeting the Wnt, nuclear factor kappa B, and Hippo signaling pathways. Purple form indicated main pathway proteins; light blue form indicated drugs; dark blue form indicated proteins involved in the mechanism of action of the drug; “?” symbol indicated target is not clear. β-AR: Beta-adrenergic receptor; NF-κB: Nuclear factor kappa B; DKK1: Dickkopf-related protein 1; YAP: Yes-associated protein; TAZ: Transcriptional coactivator with PDZ-binding motif; HMGCR: Hydroxymethyl glutaryl-CoA

Text mining of the figure suggests these Homo sapiens genes: HMGCR, TH, RHOA, DKK1
